EC 3.1.3.2: acid phosphatase (BRENDA) (part 11 of 16)

Protein in Acidithiobacillus thiooxidans: studied in [Tominaga 1974]
Substrates and products in Acidithiobacillus thiooxidans: 2-glycerophosphate + H2O -> glycerol + phosphate [Tominaga 1974]; 3'-AMP + H2O -> adenosine + phosphate [Tominaga 1974]; 5'-AMP + H2O -> adenosine + phosphate [Tominaga 1974]; ADP + H2O -> AMP + phosphate [Tominaga 1974]; alpha-glycerophosphate + H2O -> glycerol + phosphate [Tominaga 1974]; ATP + H2O -> ADP + phosphate [Tominaga 1974]; D-fructose 1,6-diphosphate + H2O -> ? [Tominaga 1974]; D-fructose 6-phosphate + H2O -> D-fructose + phosphate [Tominaga 1974]; D-ribose 5-phosphate + H2O -> D-ribose + phosphate [Tominaga 1974]; diphosphate + H2O -> 2 phosphate [Tominaga 1974]; glucose 1-phosphate + H2O -> glucose + phosphate [Tominaga 1974]; Glucose 6-phosphate + H2O -> Glucose + phosphate [Tominaga 1974]; GTP + H2O -> GDP + phosphate [Tominaga 1974]; O-phosphoethanolamine + H2O -> ethanolamine + phosphate [Tominaga 1974]; p-nitrophenyl phosphate + H2O -> p-nitrophenol + phosphate [Tominaga 1974]; phosphocholine + H2O -> choline + phosphate [Tominaga 1974]; phosphopyruvate + H2O -> pyruvate + phosphate [Tominaga 1974]
Inhibitors (-) in Acidithiobacillus thiooxidans: arsenate [Tominaga 1974]; ascorbate [Tominaga 1974]; Cys [Tominaga 1974]; dithiothreitol [Tominaga 1974]; F- (NaF) [Tominaga 1974]; molybdate [Tominaga 1974]; NaBH4 [Tominaga 1974]; phosphate [Tominaga 1974]; sodium lauryl sulfate [Tominaga 1974]; Tartrate (20 mM, 16% inhibition) [Tominaga 1974]
KM in Acidithiobacillus thiooxidans: 0.21 mM for p-nitrophenyl phosphate [Tominaga 1974]; 0.23 mM for alpha-glycerophosphate [Tominaga 1974]
Molecular weight in Acidithiobacillus thiooxidans: 130000 Da (gel filtration) [Tominaga 1974]
Storage in Acidithiobacillus thiooxidans: 0°C, 0.25 M ammonium sulfate, stable for more than 1 month [Tominaga 1974]

Protein in Solanum tuberosum: studied in [Tanemura 2006, Wang 2008]
Natural substrates and products in Solanum tuberosum: APase activity may affect the tuber swelling by partially regulating the sucrose-mediated sugar resorption [Wang 2008]
Substrates and products in Solanum tuberosum: ADP + H2O -> AMP + phosphate [Tanemura 2006]; AMP + H2O -> adenosine + phosphate [Tanemura 2006]; ATP + H2O -> ADP + phosphate [Tanemura 2006]; beta-glycerophosphate -> glycerol + phosphate [Tanemura 2006]; D-glucose 1-phosphate + H2O -> D-glucose + phosphate [Tanemura 2006]; D-glucose 6-phosphate + H2O -> D-glucose + phosphate [Tanemura 2006]; diphosphate + H2O -> 2 phosphate [Tanemura 2006]; FMN + H2O -> ? [Tanemura 2006]; GMP + H2O -> guanosine + phosphate [Tanemura 2006]; p-nitrophenyl phosphate + H2O -> p-nitrophenol + phosphate [Tanemura 2006]; phenylphosphate + H2O -> phenol + phosphate [Tanemura 2006]; triphosphate + H2O -> diphosphate + phosphate [Tanemura 2006]
Metals and ions in Solanum tuberosum: does not require metals for catalysis [Tanemura 2006]
Activators (+) in Solanum tuberosum: Polyamine [Tanemura 2006]; spermidine [Tanemura 2006]; spermine [Tanemura 2006]
Inhibitors (-) in Solanum tuberosum: brefeldin A (inhibition of APase activity significantly suppresses the tuber swelling and moderately affectes the stolon elongation and the tuberization frequency. Inhibition of APase activity by Brefeldin A markedly reduces the sucrose content in tubers and further decreased the starch accumulation, suggesting that the function of APase in regulating the tuber swelling might be at least partially mediated by the sugar resorption) [Wang 2008]
KM in Solanum tuberosum: 1.37 mM for diphosphate (in 75 mM sodium acetate buffer (pH 5.6), in the absence of polyamine and Mg2+) [Tanemura 2006]
Source tissue in Solanum tuberosum: tuber [Tanemura 2006]; stolon (low level of expression is observed in elongated stolons) [Wang 2008]; tuber (highly expressed in swelling tubers and a low level of expression is observed in elongated stolons and matured tubers) [Wang 2008]
Subunits in Solanum tuberosum: homodimer (2 * 36000, SDS-PAGE) [Tanemura 2006]; homodimer (2 * 33500, gel filtration) [Tanemura 2006]
Molecular weight in Solanum tuberosum: 33500 Da (2 * 33500, gel filtration) [Tanemura 2006]; 36000 Da (2 * 36000, SDS-PAGE) [Tanemura 2006]; 67000 Da (gel filtration) [Tanemura 2006]; 72000 Da (SDS-PAGE) [Tanemura 2006]
pH optimum in Solanum tuberosum: 5.6-6 [Tanemura 2006]
Application in Solanum tuberosum: molecular biology (APase activity may affect the tuber swelling by partially regulating the sucrose-mediated sugar resorption) [Wang 2008]
Names used in Solanum tuberosum: acid phosphatase [Wang 2008]

Protein in Pelophylax lessonae: studied in [Szalewicz 1992, Szalewicz 2003]
Substrates and products in Pelophylax lessonae: 4-nitrophenyl phosphate + H2O -> 4-nitrophenol + phosphate [Szalewicz 2003]; hirudin 53-65 C-terminal fragment + H2O -> ? (containing phosphotyrosine63) [Szalewicz 2003]; phosphotyrosine + H2O -> phosphate + tyrosine [Szalewicz 2003]; phosvitin + H2O -> ? (protein containing phosphoserine, poor substrate) [Szalewicz 2003]; rabbit 32P-phosphorylase a + H2O -> ? (protein containing phosphoserine, poor substrate) [Szalewicz 2003]
Inhibitors (-) in Pelophylax lessonae: Tartrate (tartrate has no effect) [Szalewicz 1992]; molybdate (strong competitive inhibitor, competitive with 4-nitrophenyl phosphate) [Szalewicz 2003]; the enzyme is not inhibited by okadaic acid and F- [Szalewicz 2003]; phosphate (competitive with 4-nitrophenyl phosphate, competitive with 4-nitrophenyl phosphate) [Szalewicz 2003]; phosphotyrosine (competitive with 4-nitrophenyl phosphate) [Szalewicz 2003]; tungstate (strong competitive inhibitor, competitive with 4-nitrophenyl phosphate) [Szalewicz 2003]; vanadate (strong competitive inhibitor, competitive with 4-nitrophenyl phosphate) [Szalewicz 2003]
Ki in Pelophylax lessonae: 0.0000036 mM for tungstate (pH 5.0, 37°C) [Szalewicz 2003]; 0.00055 mM for molybdate (pH 5.0, 37°C) [Szalewicz 2003]; 0.00955 mM for vanadate (pH 5.0, 37°C) [Szalewicz 2003]; 0.213 mM for phosphate (pH 5.0, 37°C) [Szalewicz 2003]
KM in Pelophylax lessonae: 0.00755 mM for hirudin 53-65 C-terminal fragment (pH 5.0, 37°C) [Szalewicz 2003]; 0.273 mM for phosvitin (per number of phosphoserine residues, pH 5.0, 37°C) [Szalewicz 2003]; 1.38 mM for phosphotyrosine (pH 5.0, 37°C) [Szalewicz 2003]; 1.39 mM for 4-nitrophenyl phosphate (pH 5.0, 37°C) [Szalewicz 2003]
Localisation in Pelophylax lessonae: cytoplasm [Szalewicz 2003]
Source tissue in Pelophylax lessonae: liver [Szalewicz 1992]; hepatocyte (enzyme does not appear in other cells of liver tissue) [Szalewicz 2003]
Post-translational modification in Pelophylax lessonae: glycoprotein [Szalewicz 1992]
Subunits in Pelophylax lessonae: monomer (1 * 35615, isoenzyme IV, calculation from amino acid analysis) [Szalewicz 1992]; monomer (1 * 35166, isoenzyme III, calculation from amino acid analysis) [Szalewicz 1992]
Molecular weight in Pelophylax lessonae: 35166 Da (1 * 35166, isoenzyme III, calculation from amino acid analysis) [Szalewicz 1992]; 35615 Da (1 * 35615, isoenzyme IV, calculation from amino acid analysis) [Szalewicz 1992]
Names used in Pelophylax lessonae: LMW AcPase [Szalewicz 2003]; low molecular mass acid phosphatase [Szalewicz 2003]

Protein in Pasteurella multocida: acpC (B9VWB2) [Singh 2009, Singh 2011b]
Substrates and products in Pasteurella multocida: p-nitrophenyl phosphate + H2O -> p-nitrophenol + phosphate [Singh 2009]; 2'-AMP + H2O -> adenosine + phosphate [Singh 2011b]; 3'-AMP + H2O -> adenosine + phosphate [Singh 2011b]; 4-nitrophenyl phosphate + H2O -> 4-nitrophenol + phosphate [Singh 2011b]; 5'-AMP + H2O -> adenosine + phosphate [Singh 2011b]; NMN + H2O -> ? [Singh 2011b]
KM in Pasteurella multocida: 0.08 mM for 5'-AMP (pH 5.5, 37°C) [Singh 2011b]; 0.29 mM for NMN (pH 5.5, 37°C) [Singh 2011b]; 0.5 mM for 4-nitrophenyl phosphate (pH 5.5, 37°C) [Singh 2011b]; 0.8 mM for 3'-AMP (pH 5.5, 37°C) [Singh 2011b]; 1.4 mM for 2'-AMP (pH 5.5, 37°C) [Singh 2011b]
kcat in Pasteurella multocida: 0.13 s-1 for 2'-AMP (pH 5.5, 37°C) [Singh 2011b]; 0.18 s-1 for 5'-AMP (pH 5.5, 37°C) [Singh 2011b]; 0.19 s-1 for 3'-AMP (pH 5.5, 37°C) [Singh 2011b]; 4.4 s-1 for NMN (pH 5.5, 37°C) [Singh 2011b]; 6.2 s-1 for 4-nitrophenyl phosphate (pH 5.5, 37°C) [Singh 2011b]
kcat/KM in Pasteurella multocida: 0.09 mM-1 s-1 for 2'-AMP (pH 5.5, 37°C) [Singh 2011b]; 0.24 mM-1 s-1 for 3'-AMP (pH 5.5, 37°C) [Singh 2011b]; 2.3 mM-1 s-1 for 5'-AMP (pH 5.5, 37°C) [Singh 2011b]; 12 mM-1 s-1 for 4-nitrophenyl phosphate (pH 5.5, 37°C) [Singh 2011b]; 15 mM-1 s-1 for NMN (pH 5.5, 37°C) [Singh 2011b]
pH optimum in Pasteurella multocida: 5.5 (assay at) [Singh 2011b]
Temperature optimum in Pasteurella multocida: 37 °C (assay at) [Singh 2011b]
Crystal structure in Pasteurella multocida: sitting-drop method of vapor diffusion [Singh 2009]; the 1.85 A resolution crystal structure of the class C acid phosphatase from Pasteurella multocida is reported. The structure shows that rPmCCAP exhibits the same haloacid dehalogenase fold and dimeric assembly as the class C enzyme from Haemophilus influenzae [Singh 2011b]
Cloning in Pasteurella multocida: expressed in Escherichia coli BL21(DE3) [Singh 2009]
Purification in Pasteurella multocida: immobilized metal ion affinity chromatography (Ni2+), cation-exchange chromatography [Singh 2009]
Names used in Pasteurella multocida: class C acid phosphatase [Singh 2009]; acid phosphatase [Singh 2011b]; rPmCCAP [Singh 2011b]

Protein in Helicobacter pylori: studied in [Ki 2011]
Substrates and products in Helicobacter pylori: 4-nitrophenyl phosphate + H2O -> 4-nitrophenol + phosphate [Ki 2011]; ATP + H2O -> ADP + phosphate (periplasmic enzyme: stronger hydrolysis at pH 5.5 than at pH 6.0) [Ki 2011]; CTP + H2O -> CDP + phosphate (periplasmic enzyme: stronger hydrolysis at pH 6.0 than at pH 5.5) [Ki 2011]; TTP + H2O -> TDP + phosphate (periplasmic enzyme: stronger hydrolysis at pH 6.0 than at pH 5.5) [Ki 2011]
Metals and ions in Helicobacter pylori: K+ (under acidic conditions (pH below 4.5) periplasmic enzymatic activity is dependent on the presence of mono- and/or divalent cations. Hydrolsis of 4-nitrophenyl phosphate is enhanced but not hydrolsis of ATP) [Ki 2011]; NH4+ (under acidic conditions (pH below 4.5) periplasmic enzymatic activity is dependent on the presence of mono- and/or divalent cations) [Ki 2011]; Ni2+ (under acidic conditions (pH below 4.5) periplasmic enzymatic activity is dependent on the presence of mono- and/or divalent cations. Ni2+ lowers Km without changing Vmax) [Ki 2011]
Inhibitors (-) in Helicobacter pylori: Ca2+ (inhibits enzymatic activity) [Ki 2011]; Mn2+ (inhibits enzymatic activity) [Ki 2011]; Zn2+ (inhibits enzymatic activity) [Ki 2011]
KM in Helicobacter pylori: 0.12 mM for 4-nitrophenyl phosphate (pH 6.0, 37°C, periplasmic enzyme with 0.1 mM NiCl2) [Ki 2011]; 0.43 mM for 4-nitrophenyl phosphate (pH 6.0, 37°C, periplasmic enzyme without Ni2+) [Ki 2011]; 0.67 mM for 4-nitrophenyl phosphate (pH 6.0, 37°C, periplasmic enzyme with 0.1 mM NiCl2) [Ki 2011]; 0.76 mM for 4-nitrophenyl phosphate (pH 6.0, 37°C, membrane-bound enzyme) [Ki 2011]; 0.79 mM for ATP (pH 6.0, 37°C, membrane-bound enzyme) [Ki 2011]; 4.14 mM for 4-nitrophenyl phosphate (pH 6.0, 37°C, periplasmic enzyme without Ni2+) [Ki 2011]
Function in Helicobacter pylori: malfunction (HppA knockout cells grow more slowly. Knockout cells import Mg2+ at a markedly lowered rate, but assimilate urea rapidly, with a subsequent increase in extracellular pH. Moreover, mutant cells are much more sensitive to extracellular potassium ions, as well as to metronidazole, omeprazole, or thiophenol, with considerably lowered MIC values, than wild-type cells) [Ki 2011]
Localisation in Helicobacter pylori: membrane [Ki 2011]; periplasm [Ki 2011]
Subunits in Helicobacter pylori: trimer [Ki 2011]
Molecular weight in Helicobacter pylori: 24000 Da (SDS-PAGE, periplasmic fraction) [Ki 2011]; 27000 Da (SDS-PAGE, membrane-bound form) [Ki 2011]; 72000 Da (trimeric native from of the enzyme) [Ki 2011]
pH optimum in Helicobacter pylori: 5.5 (periplasmic enzyme: adenosine nucleotides are better hydrolyzed at pH 5.5 than at pH 6.0) [Ki 2011]; 6 (assay at) [Ki 2011]; 6 (periplasmic enzyme: CTP and TTP are better hydrolyzed at pH 6 than at pH 5.5) [Ki 2011]
pH range in Helicobacter pylori: 4.5 (periplasmic enzyme is inactive at pH below 4.5 but displays activity in the presence of NH4Cl and NiCl2) [Ki 2011]
Temperature optimum in Helicobacter pylori: 37 °C (assay at) [Ki 2011]
Purification in Helicobacter pylori: purified 192- and 34fold from the periplasmic and membrane fractions of Helicobacter pylori. Purification steps of membrane enzyme: Solubilization, DEAE-Sepharose and Phe-Sepharose. Purification steps of periplasmic enzyme: (NH4)2SO4 precipitation, SP-Sepharose, Phe-Sepharose and Q-Sepharose [Ki 2011]
Names used in Helicobacter pylori: HppA [Ki 2011]

Protein in Staphylococcus aureus: PS 55 [Hollander 1971, Malveaux 1969a, Malveaux 1969b]
Substrates and products in Staphylococcus aureus: alpha-glycerophosphate + H2O -> glycerol + phosphate [Hollander 1971, Malveaux 1969b]; p-nitrophenyl phosphate + H2O -> p-nitrophenol + phosphate [Hollander 1971, Malveaux 1969b]; ADP + H2O -> AMP + phosphate (10.4% of the activity with p-nitrophenyl phosphate) [Malveaux 1969b]; D-fructose 1,6-diphosphate + H2O -> ? (13.8% of the activity with p-nitrophenyl phosphate) [Malveaux 1969b]; D-fructose 6-phosphate + H2O -> D-fructose + phosphate (38% of the activity with p-nitrophenyl phosphate) [Malveaux 1969b]; GDP + H2O -> GMP + phosphate (17.3% of the activity with p-nitrophenyl phosphate) [Malveaux 1969b]; Glucose 6-phosphate + H2O -> Glucose + phosphate (3.5% of the activity with p-nitrophenyl phosphate) [Malveaux 1969b]; glyceraldehyde 3-phosphate + H2O -> glyceraldehyde + phosphate (82.8% of the activity with p-nitrophenyl phosphate) [Malveaux 1969b]; phenolphthalein monophosphate + H2O -> phenolphthalein + phosphate (24.1% of the activity with p-nitrophenyl phosphate) [Malveaux 1969b]
Metals and ions in Staphylococcus aureus: Cu2+ (stimulates) [Malveaux 1969b]
Activators (+) in Staphylococcus aureus: mercaptoethanol (stimulates) [Malveaux 1969b]
Inhibitors (-) in Staphylococcus aureus: F- [Hollander 1971, Malveaux 1969b]; molybdate [Hollander 1971, Malveaux 1969b]; phosphate [Hollander 1971, Malveaux 1969b]; EDTA [Malveaux 1969b]; Hg2+ [Malveaux 1969b]; iodoacetate [Malveaux 1969b]; Pb2+ [Malveaux 1969b]; Tartrate (tartrate has no effect) [Malveaux 1969b]
KM in Staphylococcus aureus: 0.45 mM for p-nitrophenyl phosphate [Malveaux 1969b]
Specific activity in Staphylococcus aureus: 78.4 µmol/min/mg [Malveaux 1969a]
Source tissue in Staphylococcus aureus: liver [Hollander 1971]
Molecular weight in Staphylococcus aureus: 58000 Da (gel filtration) [Hollander 1971, Malveaux 1969a]
pH range in Staphylococcus aureus: 4.8-6.5 (pH 4.8: about 75% of maximal activity, pH 6.5: about 65% of maximal activity) [Malveaux 1969a]
Temperature optimum in Staphylococcus aureus: 49 °C [Malveaux 1969b]
pH stability in Staphylococcus aureus: 8.5-9.5 (most stable in alkaline pH range, pH 8.5-9.5 at temperatures below 50°C) [Malveaux 1969b]
Thermal stability in Staphylococcus aureus: 50 °C (most stable in alkaline pH range, pH 8.5-9.5 at temperatures below 50°C) [Malveaux 1969b]; 70 °C (complete inactivation after 5 min in absence of Cu2+) [Malveaux 1969b]; 80 °C (5 min, complete inactivation in presence of Cu2+) [Malveaux 1969b]

Protein in Agaricus bisporus: studied in [Wannet 2000]
Natural substrates and products in Agaricus bisporus: key enzyme involved in the biosynthesis of mannitol [Wannet 2000]
Substrates and products in Agaricus bisporus: 4-nitrophenyl phosphate + H2O -> 4-nitrophenol + phosphate [Wannet 2000]; AMP + H2O -> adenosine + phosphate [Wannet 2000]; beta-glycerol phosphate + H2O -> glycerol + phosphate [Wannet 2000]; D-fructose 6-phosphate + H2O -> D-fructose + phosphate [Wannet 2000]; D-glucose 6-phosphate + H2O -> D-glucose + phosphate [Wannet 2000]; D-mannitol 6-phosphate + H2O -> D-mannitol + phosphate [Wannet 2000]; D-ribose 5-phosphate + H2O -> D-ribose + phosphate [Wannet 2000]; no activity is observed with fructose 1,6-diphopshate, glucose 1-phosphate, ATP, ADP and acetyl phosphate [Wannet 2000]
Inhibitors (-) in Agaricus bisporus: unaffected by EDTA [Wannet 2000]; phosphate [Wannet 2000]; Tartrate [Wannet 2000]
Ki in Agaricus bisporus: 5 mM for phosphate (pH 4.8, 30°C) [Wannet 2000]
KM in Agaricus bisporus: 0.0031 mM for D-fructose 6-phosphate (pH 4.8, 30°C) [Wannet 2000]; 0.37 mM for 4-nitrophenyl phosphate (pH 4.8, 30°C) [Wannet 2000]
Specific activity in Agaricus bisporus: 225 µmol/min/mg [Wannet 2000]
Localisation in Agaricus bisporus: vacuole [Wannet 2000]
Post-translational modification in Agaricus bisporus: glycoprotein (maximal carbohydrate content of 30%) [Wannet 2000]
Subunits in Agaricus bisporus: tetramer (4 * 39000, SDS-PAGE) [Wannet 2000]
Molecular weight in Agaricus bisporus: 39000 Da (4 * 39000, SDS-PAGE) [Wannet 2000]; 145000 Da (non-denaturing PAGE) [Wannet 2000]
pH optimum in Agaricus bisporus: 4.8 (D-fructose 6-phosphate as substrate) [Wannet 2000]
pH range in Agaricus bisporus: 4-5.5 (pH 2.0: no activity, pH 4.0: about 90% of maximal activity, pH 5.5: about 60% of maximal activity, D-fructose 6-phosphate as substrate) [Wannet 2000]
Temperature optimum in Agaricus bisporus: 65 °C (D-fructose 6-phosphate as substrate) [Wannet 2000]
Temperature range in Agaricus bisporus: 40-70 °C (40°C: about 60% of maximal activity, 70°C: about 70% of maximal activity, D-fructose 6-phosphate as substrate) [Wannet 2000]
pI in Agaricus bisporus: 4.7-4.8 (isoelectric focusing) [Wannet 2000]
Stability in Agaricus bisporus: to minimize activity loss during the purification procedure the best stabilizing results are obtained by addition of a combination of 1 mM DTT, 1 mM EDTA and glycerol [Wannet 2000]
Storage in Agaricus bisporus: -20°C, enzyme in cell-free extract remains stable for 6 months [Wannet 2000]; 4°C, enzyme in cell-free extract remains stable for at least 8 days [Wannet 2000]

Protein in Entamoeba histolytica: HM-1:IMSS [Aguirre-Garcia 2000]; HM-1:IMSS strain [Aguirre-Garcia 2003]
Natural substrates and products in Entamoeba histolytica: the enzyme disrupts the actin cytoskeleton of host cells [Aguirre-Garcia 2003]
Substrates and products in Entamoeba histolytica: 4-nitrophenyl phosphate + H2O -> 4-nitrophenol + phosphate [Aguirre-Garcia 2000]; ATP + H2O -> ? (13% of the activity with O-phospho-L-serine) [Aguirre-Garcia 2003]; O-phospho-L-serine + H2O -> phosphate + L-serine (45% of the activity with O-phospho-L-serine) [Aguirre-Garcia 2003]; O-phospho-L-threonine + H2O -> phosphate + L-threonine (10% of the activity with O-phospho-L-serine) [Aguirre-Garcia 2003]; O-phospho-L-tyrosine + H2O -> phosphate + tyrosine [Aguirre-Garcia 2003]
Activators (+) in Entamoeba histolytica: EDTA (0.1 mM, slight activation of membrane-bound acid phosphatase to 110% of control) [Aguirre-Garcia 2000]; okadaic acid (0.001 mM, activation of membrane-bound acid phosphatase to 112% of control) [Aguirre-Garcia 2000]
Inhibitors (-) in Entamoeba histolytica: Ammonium molybdate (0.1 mM, 54% inhibition of secreted acid phosphatase, 96% inhibition of membrane-bound acid phosphatase) [Aguirre-Garcia 2000]; EDTA (0.1 mM, 40% inhibition of secreted acid phosphatase) [Aguirre-Garcia 2000]; NaF (0.1 mM, 70% inhibition of secreted acid phosphatase, 58% inhibition of membrane-bound acid phosphatase) [Aguirre-Garcia 2000]; sodium orthovanadate (0.1 mM, 46% inhibition of secreted acid phosphatase, 91% inhibition of membrane-bound acid phosphatase) [Aguirre-Garcia 2000]; sodium tartrate (0.1 mM, 41% inhibition of secreted acid phosphatase, 33% inhibition of membrane-bound acid phosphatase) [Aguirre-Garcia 2000]; molybdate [Aguirre-Garcia 2003]
KM in Entamoeba histolytica: 1.14 mM for 4-nitrophenyl phosphate (pH 5.5, 37°C) [Aguirre-Garcia 2000]
Specific activity in Entamoeba histolytica: 0.012 µmol/min/mg [Aguirre-Garcia 2000]
Localisation in Entamoeba histolytica: membrane (MAP, membrane-bound acid phosphatase) [Aguirre-Garcia 2000]; membrane (bound to) [Aguirre-Garcia 2003]
Source tissue in Entamoeba histolytica: trophozoite [Aguirre-Garcia 2003]
Subunits in Entamoeba histolytica: x * 97000, SDS-PAGE [Aguirre-Garcia 2000]
Molecular weight in Entamoeba histolytica: 97000 Da (x * 97000, SDS-PAGE) [Aguirre-Garcia 2000]
pH optimum in Entamoeba histolytica: 5.5 [Aguirre-Garcia 2000]; 5 (reaction with O-phospho-L-tyrosine) [Aguirre-Garcia 2003]
pH range in Entamoeba histolytica: 4.5-6.5 (about 40% of maximal activity at pH 4.5 and pH 6.5) [Aguirre-Garcia 2000]; 4-7 (pH 4.0: about 35% of maximal activity, pH 7.0: about 70% of maximal activity, reaction with O-phospho-L-tyrosine) [Aguirre-Garcia 2003]
pI in Entamoeba histolytica: 5.5 (isoelectric focusing, pH gradient 3-10) [Aguirre-Garcia 2000]
Names used in Entamoeba histolytica: MAP [Aguirre-Garcia 2003]; membrane-bound acid phosphatase [Aguirre-Garcia 2003]

Protein in Landoltia punctata: aquatic duckweed [Hoehamer 2005]
Substrates and products in Landoltia punctata: 2,2-dichlorovinyl dimethylphosphate + H2O -> ? (i.e. dichlorvos, an organophosphate pesticide, complete degradation) [Hoehamer 2005]; 3-phosphoglycerate + H2O -> glycerate + phosphate [Hoehamer 2005]; 4-methylumbelliferyl phosphate + H2O -> 4-methylumbelliferol + phosphate [Hoehamer 2005]; 4-nitrophenyl phosphate + H2O -> 4-nitrophenol + phosphate [Hoehamer 2005]; ADP + H2O -> AMP + phosphate [Hoehamer 2005]; AMP + H2O -> adenosine + phosphate (best substrate) [Hoehamer 2005]; ATP + H2O -> ADP + phosphate [Hoehamer 2005]; diphosphate + H2O -> 2 phosphate [Hoehamer 2005]; no activity with the pesticide dylox [Hoehamer 2005]; O,O,O,O-tetraethyldithiodiphosphate + H2O -> ? (i.e. sulfatep, an organophosphate pesticide, 50% degradation) [Hoehamer 2005]; O,O-dimethyl O-4-nitrophenyl phosphate + H2O -> ? (i.e. paraoxon, an organophosphate pesticide) [Hoehamer 2005]; O-2-chloro-4-nitrophenyl O,O-dimethylphosphorothionate + H2O -> ? (i.e. dicapthon, an organophosphate pesticide, complete degradation) [Hoehamer 2005]; phospho-L-serine + H2O -> L-serine + phosphate [Hoehamer 2005]; S-1,2-bis(ethoxycarbonyl)ethyl O,O-dimethylphosphorodithionate + H2O -> ? (i.e. malathion, an organophosphate pesticide, 95% degradation) [Hoehamer 2005]; S-2-ethylthioethyl O,O-dimethylphosphothionate + H2O -> ? (i.e. demeton-S-methyl, an organophosphate pesticide, 36% degradation) [Hoehamer 2005]
Inhibitors (-) in Landoltia punctata: poor inhibition by Zn2+, Mn2+, Mg2+, EDTA, and EGTA at 5 mM each [Hoehamer 2005]; phosphate (competitive, 54% inhibition at 5 mM) [Hoehamer 2005]
Specific activity in Landoltia punctata: 118 µmol/min/mg (purified enzyme, substrate 4-nitrophenyl phosphate) [Hoehamer 2005]; 125 µmol/min/mg (purified enzyme, substrate ATP) [Hoehamer 2005]; 131 µmol/min/mg (purified enzyme, substrate diphosphate) [Hoehamer 2005]; 156 µmol/min/mg (purified enzyme, substrate AMP) [Hoehamer 2005]
Subunits in Landoltia punctata: dimer (2 * 60000, SDS-PAGE) [Hoehamer 2005]
Molecular weight in Landoltia punctata: 60000 Da (2 * 60000, SDS-PAGE) [Hoehamer 2005]; 120000 Da (gel filtration and native PAGE) [Hoehamer 2005]
pH optimum in Landoltia punctata: 6 [Hoehamer 2005]
pH range in Landoltia punctata: 5-8 (90% of maximal activity at pH 5.0, 20% at pH 8.0, substrate 4-nitrophenyl phosphate) [Hoehamer 2005]
Temperature optimum in Landoltia punctata: 25 °C [Hoehamer 2005]
Thermal stability in Landoltia punctata: 10-40 °C (stable) [Hoehamer 2005]
Purification in Landoltia punctata: 1871fold by ammonium sulfate precipitation, hydrophobic interaction and ion exchange chromatography, and gel filtration [Hoehamer 2005]

Protein in Corylus avellana: several isozymes [Andriotis 2004]
Substrates and products in Corylus avellana: ADP + H2O -> AMP + phosphate (substrate only of isozyme APase2) [Andriotis 2004]; ATP + H2O -> ADP + phosphate [Andriotis 2004]; D-fructose 6-phosphate + H2O -> D-fructose + phosphate [Andriotis 2004]; D-glucose 6-phosphate + H2O -> D-glucose + phosphate [Andriotis 2004]; diphosphate + H2O -> 2 phosphate [Andriotis 2004]; glycerophosphate + H2O -> glycerol + phosphate [Andriotis 2004]; substrate specificity of isozymes APase1-3, no activity with AMP and phytic acid, all 3 isozymes do not show phytase activity, while APase 1 and 2 show significant phosphotyrosine phosphatase activity [Andriotis 2004]; O-phospho-L-serine + H2O -> L-serine + phosphate [Andriotis 2004]; O-phospho-L-threonine + H2O -> L-threonine + phosphate [Andriotis 2004]
Inhibitors (-) in Corylus avellana: fluoride [Andriotis 2004]; phosphate (competitive product inhibition) [Andriotis 2004]; vanadate [Andriotis 2004]
KM in Corylus avellana: steady-state kinetics of the 3 isozymes [Andriotis 2004]
Specific activity in Corylus avellana: 45.8 µmol/min/mg (purified APase1) [Andriotis 2004]; 117 µmol/min/mg (purified APase3) [Andriotis 2004]; 239 µmol/min/mg (purified APase2) [Andriotis 2004]
Source tissue in Corylus avellana: cotyledon [Andriotis 2004]; seed (dormant, hazelnut, several isozymes) [Andriotis 2004]
Post-translational modification in Corylus avellana: glycoprotein (all 3 isozymes from seeds) [Andriotis 2004]
Molecular weight in Corylus avellana: 81500 Da (gel filtration) [Andriotis 2004]
pH optimum in Corylus avellana: 3 (APase1) [Andriotis 2004]; 5.6 (APase2) [Andriotis 2004]; 6 (APase3) [Andriotis 2004]
pI in Corylus avellana: 5.1 (APase1) [Andriotis 2004]; 6.9 (APase2) [Andriotis 2004]; 7.3 (APase3) [Andriotis 2004]
Purification in Corylus avellana: 3 isozymes 75fold, 389fold, and 191fold from seed cotyledons to homogeneity by successive ammonoum sulfate fractionation, gel filtration, concanavalin A affinity chromatography, and cation- and anion exchange chromatography [Andriotis 2004]
Names used in Corylus avellana: APase [Andriotis 2004]; orthophosphoric-monoester phosphohydrolase [Andriotis 2004]

Protein in Euphorbia characias: studied in [Pintus 2011]
Substrates and products in Euphorbia characias: 2,3-bisphosphoglycerate + H2O -> ? (85% hydrolysis compared to hydrolysis of 4-nitrophenyl phosphate) [Pintus 2011]; 4-nitrophenyl phosphate + H2O -> 4-nitrophenol + phosphate [Pintus 2011]; ADP + H2O -> AMP + phosphate (100% hydrolysis compared to hydrolysis of 4-nitrophenyl phosphate) [Pintus 2011]; AMP + H2O -> adenosine + phosphate (16% hydrolysis compared to hydrolysis of 4-nitrophenyl phosphate) [Pintus 2011]; ATP + H2O -> ADP + phosphate (100% hydrolysis compared to hydrolysis of 4-nitrophenyl phosphate) [Pintus 2011]; D-glucose 1-phosphate + H2O -> D-glucose + phosphate (25% hydrolysis compared to hydrolysis of 4-nitrophenyl phosphate) [Pintus 2011]; D-glucose 6-phosphate + H2O -> D-glucose + phosphate (104% hydrolysis compared to hydrolysis of 4-nitrophenyl phosphate) [Pintus 2011]; GMP + H2O -> guanosine + phosphate (66% hydrolysis compared to hydrolysis of 4-nitrophenyl phosphate) [Pintus 2011]; inositol 1-phosphate + H2O -> inositol + phosphate (60% hydrolysis compared to hydrolysis of 4-nitrophenyl phosphate) [Pintus 2011]; phosphoenolpyruvate + H2O -> pyruvate + phosphate (96% hydrolysis compared to hydrolysis of 4-nitrophenyl phosphate) [Pintus 2011]; pyridoxal 5'-phosphate + H2O -> pyridoxal + phosphate (80% hydrolysis compared to hydrolysis of 4-nitrophenyl phosphate) [Pintus 2011]
Metals and ions in Euphorbia characias: Fe (ELPAP contains 1 mol of Fe and 1 mole of Zn per mol of subunit) [Pintus 2011]; Zn (ELPAP contains 1 mol of Fe and 1 mole of Zn per mol of subunit) [Pintus 2011]
Inhibitors (-) in Euphorbia characias: molybdate (inhibits enzymatic activity) [Pintus 2011]; vanadate (inhibits enzymatic activity) [Pintus 2011]; Zn2+ (inhibits enzymatic activity) [Pintus 2011]
Ki in Euphorbia characias: 0.0001 mM for vanadate (pH 5.75, 25°C) [Pintus 2011]; 0.0008 mM for molybdate (pH 5.75, 25°C) [Pintus 2011]
KM in Euphorbia characias: 0.51 mM for 4-nitrophenyl phosphate (pH 5.75, 25°C) [Pintus 2011]
kcat in Euphorbia characias: 790 s-1 for 4-nitrophenyl phosphate (pH 5.75, 25°C) [Pintus 2011]
Subunits in Euphorbia characias: homodimer (each subunit contain one Fe(III) and one Zn(II) ion. The two subunits are connected by a disulfide bridge. 2 * 68000, SDS-PAGE) [Pintus 2011]
Molecular weight in Euphorbia characias: 68000 Da (SDS-PAGE) [Pintus 2011]; 130000 Da (native protein, gel filtration) [Pintus 2011]
pH optimum in Euphorbia characias: 5.75 [Pintus 2011]
Temperature optimum in Euphorbia characias: 25 °C (standard assay at) [Pintus 2011]
Thermal stability in Euphorbia characias: 50-60 °C (enzyme is stable at 50°C but loses 70% of its activity at 60°C) [Pintus 2011]
Purification in Euphorbia characias: using ammonium sulfate fractionation, DEAE-cellulose chromatography and gel filtration chromatography [Pintus 2011]
Names used in Euphorbia characias: ELPAP [Pintus 2011]; latex purple acid phosphatase [Pintus 2011]

References:
[Hollander 1971] Hollander, V.P. Acid phosphatases (1971), The Enzymes, 3rd Ed. (Boyer, P. D. , ed. ), 4, 449-498.
[Tominaga 1974] Tominaga, N.; Mori, T. A sulfate-dependent acid phosphatase of Thiobacillus thiooxidans. Its partial purification and some properties (1974), J. Biochem., 76, 397-408.
[Malveaux 1969a] Malveaux, F.J.; San Clemente, C.L. Staphylococcal acid phosphatase: extensive purification and characterization of the loosely bound enzyme (1969), J. Bacteriol., 97, 1209-1214.
[Malveaux 1969b] Malveaux, F.J.; San Clemente, C.L. Staphylococcal acid phosphatase: preliminary physical and chemical characterization of the loosely bound enzyme (1969), J. Bacteriol., 97, 1215-1219.
[Szalewicz 1992] Szalewicz, A.; Janska, H.; Strzelczyk, B.; Kubicz, A. Amino acid composition and immunochemical properties of AcPase III and AcPase IV representing glycoforms of the lower molecular weight, tartrate-resistant acid phosphatase of the frog liver (1992), Int. J. Biochem., 24, 975-979.
[Szalewicz 2003] Szalewicz, A.; Strzelczyk, B.; Sopel, M.; Kubicz, A. The 35 kDa acid metallophosphatase of the frog Rana esculenta liver: studies on its cellular localization and protein phosphatase activity (2003), Acta Biochim. Pol., 50, 555-566.
[Wannet 2000] Wannet, W.J.B.; Wassenaar, R.W.; Jorissen, H.J.M.M.; Van der Drift, C.; Op Den Camp, H.J.M. Purification and characterization of an acid phosphatase from the commercial mushroom Agaricus bisporus (2000), Antonie van Leeuwenhoek, 77, 215-222.
[Aguirre-Garcia 2000] Aguirre-Garcia, M.M.; Cerbon, J.; Talamas-Rohana, P. Purification and properties of an acid phosphatase from Entamoeba histolytica HM-1:IMSS (2000), Int. J. Parasitol., 30, 585-591.
[Aguirre-Garcia 2003] Aguirre-Garcia, M.M.; Anaya-Ruiz, M.; Talamas-Rohana, P. Membrane-bound acid phosphatase (MAP) from Entamoeba histolytica has phosphotyrosine phosphatase activity and disrupts the actin cytoskeleton of host cells (2003), Parasitology, 126, 195-202.
[Hoehamer 2005] Hoehamer, C.F.; Mazur, C.S.; Wolfe, N.L. Purification and partial characterization of an acid phosphatase from Spirodela oligorrhiza and its affinity for selected organophosphate pesticides (2005), J. Agric. Food Chem., 53, 90-97.
[Andriotis 2004] Andriotis, V.M.; Ross, J.D. Isolation and partial characterisation of acid phosphatase isozymes from dormant oilseed of Corylus avellana L (2004), Planta, 219, 346-358.
[Tanemura 2006] Tanemura, Y.; Yoshino, M. Regulatory role of polyamine in the acid phosphatase from potato tubers (2006), Plant Physiol. Biochem., 44, 43-48.
[Wang 2008] Wang, D.Y.; Lian, Y.; Zhu, D.W. Acid phosphatase activity may affect the tuber swelling by partially regulating sucrose-mediated sugar resorption in potato (2008), J. Integr. Plant Biol., 50, 733-741.
[Singh 2009] Singh, H.; Felts, R.L.; Ma, L.; Malinski, T.J.; Calcutt, M.J.; Reilly, T.J.; Tanner, J.J. Expression, purification and crystallization of class C acid phosphatases from Francisella tularensis and Pasteurella multocida (2009), Acta Crystallogr. Sect. F, 65, 226-231.
[Singh 2011b] Singh, H.; Malinski, T.J.; Reilly, T.J.; Henzl, M.T.; Tanner, J.J. Crystal structure and immunogenicity of the class C acid phosphatase from Pasteurella multocida (2011), Arch. Biochem. Biophys., 509, 76-81.
[Pintus 2011] Pintus, F.; Spano, D.; Corongiu, S.; Floris, G.; Medda, R. Purification, primary structure, and properties of Euphorbia characias latex purple acid phosphatase (2011), Biochemistry, 76, 694-701.
[Ki 2011] Ki, M.R.; Yun, S.K.; Choi, K.M.; Hwang, S.Y. Identification and characterization of the acid phosphatase HppA in Helicobacter pylori (2011), J. Microbiol. Biotechnol., 21, 483-493.